Organism: Coprinopsis cinerea okayama7#130
Core enzymes: NRPS

Genes, in cluster order
- cpf1 (CC1G_04210; EAU88504.2): nonribosomal peptide synthetase Cpf1
- cpf2 (CC1G_04211; EAU88505.1): L-ornithine N(5)-monooxygenase Cpf2

References: PMID 31496254, doi:10.1021/acs.orglett.9b02861

The cluster makes coprinoferrin (FunBGCs FBGC00613).